5-phospho-alpha-D-ribose 1-diphosphate biosynthesis in Methanosarcina mazei (strain ATCC BAA-159 / DSM 3647 / Goe1 / Go1 / JCM 11833 / OCM 88) (Methanosarcina frisia)

Class: Metabolic intermediate biosynthesis

Sub-pathway: 5-phospho-alpha-D-ribose 1-diphosphate from D-ribose 5-phosphate (route I)
Step 1 of 1: Ribose-phosphate pyrophosphokinase, gene prs (MM_2205), UniProt Q8PUX3, EC 2.7.6.1
  D-ribose 5-phosphate + ATP = 5-phospho-alpha-D-ribose 1-diphosphate + AMP + H(+) [RHEA:15609]
  Cofactors: Mg(2+)
  Location: Cytoplasm
  Evidence for the pathway: by sequence model
